MNXR151290: reaction in the MetaNetX namespace

Reaction: 5-amino-1-(5-phospho-beta-D-ribosyl)imidazole-4-carboxamide + D-erythro-1-(imidazol-4-yl)glycerol 3-phosphate = 5-[(5-phospho-1-deoxy-D-ribulos-1-ylimino)methylamino]-1-(5-phospho-beta-D-ribosyl)imidazole-4-carboxamide + NH4(+)
Not balanced or not checked.
Compounds:
- 5-amino-1-(5-phospho-beta-D-ribosyl)imidazole-4-carboxamide (MNXM1103365; chebi:58475), C9H13N4O8P, charge -2, SMILES NC(=O)C1=C(N)N([C@@H]2O[C@H](COP(=O)([O-])[O-])[C@@H](O)[C@H]2O)C=N1
- D-erythro-1-(imidazol-4-yl)glycerol 3-phosphate (MNXM1422; chebi:58278), C6H9N2O6P, charge -2, SMILES O=P([O-])([O-])OC[C@@H](O)[C@@H](O)C1=CNC=N1
- 5-[(5-phospho-1-deoxy-D-ribulos-1-ylimino)methylamino]-1-(5-phospho-beta-D-ribosyl)imidazole-4-carboxamide (MNXM1408; chebi:58525), C15H21N5O15P2, charge -4, SMILES NC(=O)C1=C(NC=NCC(=O)[C@H](O)[C@H](O)COP(=O)([O-])[O-])N([C@@H]2O[C@H](COP(=O)([O-])[O-])[C@@H](O)[C@H]2O)C=N1
- NH4(+) (MNXM729302; chebi:28938), H4N, charge 1, SMILES [H][N+]([H])([H])[H]
EC numbers: 2.4.2; 4.3.1

The same reaction in each source database:
- SABIO-RK 7138: NH3 + N-(5'-Phospho-D-1'-ribulosylformimino)-5-amino-1-(5''-phospho-D- ribosyl)-4-imidazolecarboxamide = 1-(5'-Phosphoribosyl)-5-amino-4-imidazolecarboxamide + D-erythro-1-(Imidazol-4-yl)glycerol 3-phosphate
